Mafoprazine mesylate
KEGG compound C18361

Properties
Formula: C22H28FN3O3. CH4SO3
Exact mass: 497.1996
Mol weight: 497.58

Cross-references
PubChem: 124489035
ChEBI: 81707
